Organism: Homo sapiens

Regulation collected from pathway and interaction resources:
PLK2 (Serine/threonine-protein kinase PLK2) acts on [this gene product] [HPRD, PhosphoPoint, SPIKE; PMID 16169070]
Binding partners, no direction known: B3GNTL1 [HPRD, SPIKE; PMID 16169070]; CRABP1 [HPRD, SPIKE; PMID 16169070]; GNG7 [HPRD, SPIKE; PMID 16169070]; HAP1 [HPRD, SPIKE; PMID 16169070, 16713569]; IDUA [HPRD, SPIKE; PMID 16169070]; INSM1 [HPRD, SPIKE; PMID 16169070]; KBTBD4 [HPRD, SPIKE; PMID 16169070]; LIN7B [HINT, HuRI, IntAct; PMID 33961781, 32296183]; LIN7C [HINT, HuRI, IntAct; PMID 33961781, 32296183]; MCM2 [HPRD, SPIKE; PMID 16169070]; MDH1 [HPRD, SPIKE; PMID 16169070]; MORN2 [HPRD, SPIKE; PMID 16169070, 17145710]; NOA1 [HPRD, SPIKE; PMID 16169070, 17145710]; RAB31 [HPRD, SPIKE; PMID 16169070]; RPS2 [HPRD, SPIKE; PMID 16169070]; SCN2A [HPRD, SPIKE; PMID 16169070]; SF3B3 [HPRD, SPIKE; PMID 16169070]; TRIM41 [HPRD, SPIKE; PMID 16169070]

Intercellular roles and location: intracellular, plasma membrane

Target: MPP3
Identifier: Q13368
Protein name: MAGUK p55 subfamily member 3